# Duloxetine
KEGG drug group DG00962

Class:
  Neuropsychiatric agent
  DG01658  Serotonin and norepinephrine reuptake inhibitor (SNRI)
  Metabolizing enzyme substrate
  DG01892  CYP1A2 substrate
  DG01644  CYP2D6 substrate
  Metabolizing enzyme inhibitor
  DG01645  CYP2D6 inhibitor

Members:
  D07880  Duloxetine (INN)
  D01179  Duloxetine hydrochloride (JAN/USP)  <JP/US>

Comment:
  ATC code: N06AX21
